ethyl 4-methoxycinnamate
Homo sapiens, Comparative Toxicogenomics Database, MeSH C531364

Ethyl 4-methoxycinnamate binds to protein:
- ACHE (PMID 30588862)
